ARHGEF12: innate immunity interactions
Curated in InnateDB. Organism: Homo sapiens.

ARHGEF12 physically interacts with Gna12 (physical interaction). gst pull down, kidney cell line, PMID 15746095